1,5-anhydro-D-fructose degradation in Phanerodontia chrysosporium (White-rot fungus) (Sporotrichum pruinosum)

Class: Carbohydrate metabolism

Member: Aldos-2-ulose dehydratase, UniProt P84193, EC 4.2.1.110
  1,5-anhydro-D-fructose => microthecin + H2O [RHEA:12100] PMID:15716041, PMID:22330145
  1,5-anhydro-D-fructose => ascopyrone M + H2O [RHEA:15725] PMID:15716041
  ascopyrone M => microthecin [RHEA:13745] PMID:15716041
  2-dehydro-D-glucose => cortalcerone + H2O [RHEA:75407] PMID:15716041, PMID:8352649
  Cofactors: Zn(2+)
  Evidence for the pathway: curator inference (PMID:15716041)
